Leukotriene B4 biosynthesis in Oryctolagus cuniculus (Rabbit)

Class: Lipid metabolism

Member: Cytosolic phospholipase A2, gene PLA2G4A, UniProt Q9TT38, EC 3.1.1.4, 3.1.1.5
  a 1,2-diacyl-sn-glycero-3-phosphocholine + H2O => a 1-acyl-sn-glycero-3-phosphocholine + a fatty acid + H(+) [RHEA:15801]
  a 1-O-alkyl-2-acyl-sn-glycero-3-phosphocholine + H2O => a 1-O-alkyl-sn-glycero-3-phosphocholine + a fatty acid + H(+) [RHEA:36231]
  a 1-acyl-sn-glycero-3-phosphocholine + H2O => sn-glycerol 3-phosphocholine + a fatty acid + H(+) [RHEA:15177]
  1-hexadecanoyl-2-(5Z,8Z,11Z,14Z-eicosatetraenoyl)-sn-glycero-3-phosphocholine + H2O => 1-hexadecanoyl-sn-glycero-3-phosphocholine + (5Z,8Z,11Z,14Z)-eicosatetraenoate + H(+) [RHEA:40427]
  1,2-di-(5Z,8Z,11Z,14Z-eicosatetraenoyl)-sn-glycero-3-phosphocholine + H2O => 1-(5Z,8Z,11Z,14Z-eicosatetraenoyl)-sn-glycero-3-phosphocholine + (5Z,8Z,11Z,14Z)-eicosatetraenoate + H(+) [RHEA:41075]
  1-octadecanoyl-2-(5Z,8Z,11Z,14Z-eicosatetraenoyl)-sn-glycero-3-phosphocholine + H2O => 1-octadecanoyl-sn-glycero-3-phosphocholine + (5Z,8Z,11Z,14Z)-eicosatetraenoate + H(+) [RHEA:40519]
  1-hexadecanoyl-2-(9Z,12Z-octadecadienoyl)-sn-glycero-3-phosphocholine + H2O => (9Z,12Z)-octadecadienoate + 1-hexadecanoyl-sn-glycero-3-phosphocholine + H(+) [RHEA:40811]
  1-octadecanoyl-2-(9Z,12Z,15Z-octadecatrienoyl)-sn-glycero-3-phosphocholine + H2O => (9Z,12Z,15Z)-octadecatrienoate + 1-octadecanoyl-sn-glycero-3-phosphocholine + H(+) [RHEA:41307]
  1-(5Z,8Z,11Z,14Z-eicosatetraenoyl)-2-hexadecanoyl-sn-glycero-3-phosphocholine + H2O => 1-(5Z,8Z,11Z,14Z-eicosatetraenoyl)-sn-glycero-3-phosphocholine + hexadecanoate + H(+) [RHEA:41071]
  1-O-hexadecyl-2-(5Z,8Z,11Z,14Z)-eicosatetraenoyl-sn-glycero-3-phosphocholine + H2O => 1-O-hexadecyl-sn-glycero-3-phosphocholine + (5Z,8Z,11Z,14Z)-eicosatetraenoate + H(+) [RHEA:41067]
  1,2-di-(9Z-octadecenoyl)-sn-glycero-3-phospho-(1'-sn-glycerol) + H2O => 1-(9Z-octadecenoyl)-sn-glycero-3-phospho-(1'-sn-glycerol) + (9Z)-octadecenoate + H(+) [RHEA:41123]
  1-octadecanoyl-2-(5Z,8Z,11Z,14Z-eicosatetraenoyl)-sn-glycero-3-phosphate + H2O => 1-octadecanoyl-sn-glycero-3-phosphate + (5Z,8Z,11Z,14Z)-eicosatetraenoate + H(+) [RHEA:40451]
  1-hexadecanoyl-sn-glycero-3-phosphocholine + H2O => sn-glycerol 3-phosphocholine + hexadecanoate + H(+) [RHEA:40435]
  2-(prostaglandin E2)-sn-glycero-3-phosphoethanolamine + H2O => sn-glycero-3-phosphoethanolamine + prostaglandin E2 + H(+) [RHEA:53704]
  2-[(15S)-hydroxy-(5Z,8Z,11Z,13E)-eicosatetraenoyl]-sn-glycero-3-phosphocholine + H2O => (15S)-hydroxy-(5Z,8Z,11Z,13E)-eicosatetraenoate + sn-glycerol 3-phosphocholine + H(+) [RHEA:53700]
  2-[(15R)-hydroxy-(5Z,8Z,11Z,13E)-eicosatetraenoyl]-sn-glycero-3-phosphocholine + H2O => (15R)-hydroxy-(5Z,8Z,11Z,13E)-eicosatetraenoate + sn-glycerol 3-phosphocholine + H(+) [RHEA:53696]
  2-(prostaglandin E2)-sn-glycero-3-phosphocholine + H2O => prostaglandin E2 + sn-glycerol 3-phosphocholine + H(+) [RHEA:53692]
  2-[(11R)-hydroxy-(5Z,8Z,12E,14Z)-eicosatetraenoyl]-sn-glycero-3-phosphocholine + H2O => (11R)-hydroxy-(5Z,8Z,12E,14Z)-eicosatetraenoate + sn-glycerol 3-phosphocholine + H(+) [RHEA:53688]
  1-(5Z,8Z,11Z,14Z-eicosatetraenoyl)-2-O-hexadecyl-sn-glycero-3-phosphocholine + H2O => 2-O-hexadecyl-sn-glycero-3-phosphocholine + (5Z,8Z,11Z,14Z)-eicosatetraenoate + H(+) [RHEA:41271]
  1-octadecanoyl-2-(5Z,8Z,11Z,14Z-eicosatetraenoyl)-sn-glycero-3-phosphocholine + glycerol => 1-(5Z,8Z,11Z,14Z-eicosatetraenoyl)-glycerol + 1-octadecanoyl-sn-glycero-3-phosphocholine [RHEA:41099]
  1-octadecanoyl-2-(9Z,12Z,15Z-octadecatrienoyl)-sn-glycero-3-phosphocholine + glycerol => 1-(9Z,12Z,15Z-octadecatrienoyl)-glycerol + 1-octadecanoyl-sn-glycero-3-phosphocholine [RHEA:41087]
  Regulation: Activated by cytosolic calcium, which is necessary for binding to membrane lipids. Activated by phosphorylation in response to mitogenic stimuli.
  Location: Cytoplasm. Golgi apparatus membrane. Nucleus envelope
  Function: Has primarily calcium-dependent phospholipase and lysophospholipase activities, with a major role in membrane lipid remodeling and biosynthesis of lipid mediators of the inflammatory response (By similarity). Plays an important role in embryo implantation and parturition through its ability to trigger prostanoid production (By similarity). Preferentially hydrolyzes the ester bond of the fatty acyl group attached at sn-2 position of phospholipids (phospholipase A2 activity). Selectively hydrolyzes sn-2 arachidonoyl group from membrane phospholipids, providing the precursor for eicosanoid biosynthesis via the cyclooxygenase pathway. In an alternative pathway of eicosanoid biosynthesis, hydrolyzes sn-2 fatty acyl chain of eicosanoid lysophospholipids to release free bioactive eicosanoids. Hydrolyzes the ester bond of the fatty acyl group attached at sn-1 position of phospholipids (phospholipase A1 activity) only if an ether linkage rather than an ester linkage is present at the sn-2 position. This hydrolysis is not stereospecific. Has calcium-independent phospholipase A2 and lysophospholipase activities in the presence of phosphoinositides. Has O-acyltransferase activity. Catalyzes the transfer of fatty acyl chains from phospholipids to a primary hydroxyl group of glycerol (sn-1 or sn-3), potentially contributing to monoacylglycerol synthesis (By similarity).
  Evidence for the pathway: by similarity
